DYNLL1: innate immunity interactions
Curated in InnateDB. Organism: Homo sapiens.

BMI1 physically associates with DYNLL1 (DNCL1) (physical association). coimmunoprecipitation, epithelial cell, prostate gland, PMID 24457600